EC 3.4.23.49: omptin

Reaction catalysed:
- Has a virtual requirement for Arg in the P1 position and a slightly less stringent preference for this residue in the P1' position, which can also contain Lys, Gly or Val
Other names: outer membrane protein 3B; protease A; protease VII
Comments:
- Shows a preference for cleavage between consecutive basic amino acids, but is capable of cleavage when P1' is a non-basic residue.
- Belongs to peptidase family A26.
- Formerly EC 3.4.21.87.
Class: Hydrolases (EC 3.-.-.-) > Acting on peptide bonds (peptidases) (EC 3.4.-.-) > Aspartic endopeptidases (EC 3.4.23.-)

Swiss-Prot proteins (2 in 2 organisms):
- Escherichia coli (strain K12): ompT (P09169)
- Escherichia coli O157:H7: ompT (P58603)
